phosphatidylinositol mannoside tetra-mannose (tuberculosis) (cpd15923) in ModelSEED biochemistry

formula C68H124O33P, charge -1, mass 1499.0

BiGG PIM4

Formed in:
- GDP-mannose + phosphatidylinositol mannoside tri-mannose (tuberculosis) <=> GDP + H+ + phosphatidylinositol mannoside tetra-mannose (tuberculosis) (rxn10745)
Consumed in:
- GDP-mannose + phosphatidylinositol mannoside tetra-mannose (tuberculosis) <=> GDP + H+ + phosphatidylinositol mannoside penta-mannose (tuberculosis) (rxn10684)